FOSB-JUND-SMAD3-SMAD4 complex
Homo sapiens, CORUM

The authors found that only JunD and FosB, but not the other components of the AP-1 complex, are markedly induced during TGF-beta 1-dependent apoptosis. FosB enhanced Smad3·Smad4-dependent transcription, and its dominant-negative form blocked TGF-beta 1-dependent apoptosis but not growth inhibition. These results suggest that JunD·FosB activates transcription of a putative target gene for TGF-beta 1, which is responsible for apoptosis.

Synonyms: TRE binding complex
Functions: nucleus; regulation of DNA-templated transcription; apoptotic process; enzyme-linked receptor protein signaling pathway; regulation of RNA biosynthetic process
Cell line: Hep3B cells
Purification: electrophoretic mobility supershift assay
Reference: PMID 10942775

Subunits (4):
- FOSB (FosB proto-oncogene, AP-1 transcription factor subunit): Protein FosB
- JUND (JunD proto-oncogene, AP-1 transcription factor subunit): Transcription factor JunD
- SMAD3 (SMAD family member 3): Mothers against decapentaplegic homolog 3
- SMAD4 (SMAD family member 4): Mothers against decapentaplegic homolog 4
